Adss2 (MGI:MGI:87948)
Organism: Mus musculus
Type: Gene Ontology causal activity model

Annotated activities:
- Adss2 has adenylosuccinate synthase activity [PMID 8308018]
- Adss2 acts causally upstream of or within AMP biosynthetic process [PMID 8308018]
- Adss2 acts causally upstream of or within purine nucleotide biosynthetic process [PMID 12482871]